Relations of Homo sapiens STON2 in Comparative Toxicogenomics Database, through Pathway Commons
This database curates links between chemicals and genes. Its gene-to-gene pairs are inferred by rule, often only because both genes are linked to the same chemical, so the cited papers may not show a direct effect.

STON2 changes the state of MTOR [PMID 36702439].
STON2 has its expression controlled by NOG [PMID 27188386]; TGFB1 [PMID 30165855].
STON2 is affected by 17alpha-ethynylestradiol [PMID 20170705]; 17beta-estradiol [PMID 19167446, 21185374, 30165855]; 2,3,7,8-tetrachlorodibenzodioxine [PMID 20159946, 26159488]; CGP 52608 [PMID 28238834]; Enterolactone [PMID 19167446]; PhIP [PMID 20816883]; acrolein [PMID 32845096]; aflatoxin B1 [PMID 30157460, 32234424]; benzo[a]pyrene [PMID 27901495, 32234424]; bisphenol A [PMID 20170705, 25181051, 27685785, 33670352]; butanal [PMID 26079696]; cisplatin [PMID 27392435]; coumestrol [PMID 19167446]; dorsomorphin [PMID 27188386]; ethyl methanesulfonate [PMID 23649840]; formaldehyde [PMID 23649840]; lead(0) [PMID 19921347]; leflunomide [PMID 28988120]; methotrexate [PMID 24449571]; methyl methanesulfonate [PMID 23649840]; methylmercury chloride [PMID 26272509]; ozone [PMID 32845096]; paracetamol [PMID 29067470]; perfluorooctane-1-sulfonic acid [PMID 25812627]; perfluorooctanoic acid [PMID 25812627].
STON2 is affected by phenylmercury acetate [PMID 26272509, 27188386]; potassium dichromate [PMID 23718831]; sodium arsenite [PMID 29361514, 34032870]; sunitinib [PMID 31533062]; thimerosal [PMID 27188386]; torcetrapib [PMID 23228038]; trichostatin A [PMID 24935251, 26272509, 27188386]; trifluoperazine [PMID 36702439]; urethane [PMID 28818685]; valproic acid [PMID 23179753, 27188386, 28001369].
STON2 is in a complex with RORA.